UQCR10 (Homo sapiens): relations recorded in Recon X
These relations were computed from reaction records, so a cited paper may support only one of the underlying steps.

UQCR10 catalyses a step that follows the step catalysed by ALDH1B1 [PMID 10453733, 11047755]; ALDH2 [PMID 10453733, 11047755]; ALDH3A2 [PMID 10453733, 11047755]; ALDH7A1 [PMID 10453733, 11047755]; ALDH9A1 [PMID 10453733, 11047755]; CYB5D1 [PMID 18831974]; SUOX [PMID 14729666]; VNN1 [PMID 10453733, 11047755]; VNN2 [PMID 10453733, 11047755]; VNN3P [PMID 10453733, 11047755].
UQCR10 catalyses a step that precedes the step catalysed by ALDH1B1 [PMID 10453733, 11047755]; ALDH2 [PMID 10453733, 11047755]; ALDH3A2 [PMID 10453733, 11047755]; ALDH7A1 [PMID 10453733, 11047755]; ALDH9A1 [PMID 10453733, 11047755]; CYB5D1 [PMID 18831974]; SUOX [PMID 14729666]; VNN1 [PMID 10453733, 11047755]; VNN2 [PMID 10453733, 11047755]; VNN3P [PMID 10453733, 11047755].
UQCR10 controls consumption of ferrocytochrome c; phenylacetaldehyde [PMID 17379813, 18621017]; phenylacetate [PMID 17379813, 18621017].
UQCR10 controls production of ferricytochrome c; phenylacetaldehyde [PMID 17379813, 18621017]; phenylacetate [PMID 17379813, 18621017].
UQCR10 is in a complex with CYC1 [PMID 10066163, 14681455, 16937356, 28844695]; UQCR11 [PMID 10066163, 14681455, 16937356, 28844695]; UQCRB [PMID 10066163, 14681455, 16937356, 28844695]; UQCRC1 [PMID 10066163, 14681455, 16937356, 28844695]; UQCRC2 [PMID 10066163, 14681455, 16937356, 28844695]; UQCRFS1; UQCRH [PMID 10066163, 14681455, 16937356, 28844695]; UQCRQ [PMID 10066163, 14681455, 16937356, 28844695].